Reaction: H+ + NADPH + O2 + (1S,4R)-Menthone <-> H2O + NADP+ + (4S,7R)-7-Isopropyl-4-methyl-2-oxo-oxepanone (SABIO-RK)

Rhodococcus erythropolis: monocyclic monoterpene ketone monooxygenase (EC 1.14.13.105), P82679. Source: Purification and characterization of a Baeyer-Villiger mono-oxygenase from Rhodococcus erythropolis DCL14 involved in three different monocyclic monoterpene degradation pathways (PMID 10769172).
  O2 + NADPH + (1S,4R)-Menthone + H+ => H2O + NADP+ + (4S,7R)-7-Isopropyl-4-methyl-2-oxo-oxepanone; rate law Michaelis-Menten; pH 9.5, 30 °C; Km((1S,4R)-Menthone) 0 to 1e-05 M, kcat 6 s^-1, concentration(unknown compound) 0.04 mg/ml, concentration(NADPH) 0.0002 M, concentration((1S,4R)-Menthone) 5e-05 to 0.001 M